Reaction: NAD(P) (MNXM588018) + (2R,4S)-2,4-diaminopentanoate (MNXM728445) + H2O (WATER) = NAD(P)H (MNXM588019) + NH4(+) (MNXM729302) + (2R)-2-amino-4-oxopentanoate (MNXM730385)
Not balanced or not checked.
Compounds:
- NAD(P) (MNXM588018; seedM:cpd29415)
- (2R,4S)-2,4-diaminopentanoate (MNXM728445; chebi:58697), C5H13N2O2, charge 1, SMILES C[C@H]([NH3+])C[C@@H]([NH3+])C(=O)[O-]
- H2O (WATER; mnx:WATER), H2O, charge 0, SMILES [H]O[H]
- NAD(P)H (MNXM588019; seedM:cpd29416)
- NH4(+) (MNXM729302; chebi:28938), H4N, charge 1, SMILES [H][N+]([H])([H])[H]
- (2R)-2-amino-4-oxopentanoate (MNXM730385; chebi:134102), C5H9NO3, charge 0, SMILES CC(=O)C[C@@H]([NH3+])C(=O)[O-]

The same reaction in each source database:
- ModelSEED: H2O + 2,4-Diaminopentanoate + NAD(P) = NH3 + H+ + 2-amino-4-ketopentanoate + NAD(P)H

Names: 2,4-diaminopentanoate dehydrogenase; 2,4-DIAMINOPENTANOATE-DEHYDROGENASE-RXN.c
EC numbers: 1.4.1.12 (2,4-diaminopentanoate dehydrogenase)
Source identifiers: ModelSEED rxn27496
MetaNetX MNXR178065
